Pathway figure: Structural Analysis to Determine the Core of Hypoxia Response Network
Paper: Structural Analysis to Determine the Core of Hypoxia Response Network. Monika Heiner, et al. PLoS One. 2010;5(1):e8600. PMC2808224, Figure 1
Automatic matches of the figure's words to Homo sapiens gene names (unchecked): EPAS1, RPS13, KRT20, ARNT, KRT19, HIF1A, HIF3A, RPS16, KRT15, VHL, ARNT2, EFEMP1, RPS17, KRT10

Caption: This scheme is based on references and . Three pathways, given in green (oxygen-independent pathway), blue and red (oxygen-dependent pathways) can degrade HIF transcription factor. The HRE activation pathway, shown in brown dotted lines, is – following the discussion in – not considered in our analysis.
